Relations of Homo sapiens HNRNPA1P58 in Comparative Toxicogenomics Database, through Pathway Commons

HNRNPA1P58 is affected by chloropicrin [PMID 28476498].